EC 3.1.1.20: tannase (BRENDA) (part 13 of 13)
Reaction: digallate + H2O = 2 gallate

Application (continued):
- nutrition (food and beverage processing); Lactiplantibacillus plantarum [Vaquero 2004]
- nutrition (the enzyme has potential use in the food industry, for example for clarification of beer and fruit juices. Due to the extracellular nature and the high pH and temperature stability of the tannase, the production of the enzyme in the solid-state fermentation has a high potential of economic production, in comparison to a submerged fermentation); Aspergillus niger [Lekha 1994]
- nutrition (the enzyme has wide applications in food, beverage, brewing, cosmetic, and chemical industry, overview); Aspergillus aculeatus [Banerjee 2001]
- nutrition (the enzyme is used in production of instant tea, wine, and gallic acid); Bacillus licheniformis [Mondal 2000]
- synthesis (gallate is used for synthesis of propyl gallate, a widely used food antioxidant); Bacillus licheniformis [Mondal 2000]
- synthesis (production of propyl gallate for the food industry and trimethoprim in the pharmaceutical industry); Aspergillus niger [Lekha 1994]
- synthesis (synthesis of gallic esters from gallic acid and alcohols in organic solvents using enzyme microencapsulated with chitosan-alginate complex coacervate membrane. Highest yield is 44.3% in benzene, and 35.7% in hexane, best substrates are 1-propanol, 1-butanol, or 1-pentanol); Aspergillus niger [Yu 2004]
- synthesis (tannin acyl hydrolase catalyzes the hydrolysis of hydrolyzable tannins. It is used in the manufacture of instant tea and in the production of gallic acid); Aspergillus niger [Liu 2018]
- synthesis (the enzyme has wide applications in food, beverage, brewing, cosmetic, and chemical industry, overview); Aspergillus aculeatus [Banerjee 2001]
- synthesis (the enzyme immobilized on Amberlite IR retains about 85% of the initial catalytic activity even after ninth cycle of its use, immobilization method optimization, overview); Talaromyces variabilis [Sharma 2007]
- synthesis (the mycelium-bound enzyme is useful as biocatalyst in a whole cell system at proper conditions to higher conversion of propyl gallate, the method could also reduce the cost and the time for the immobilization process); Aspergillus niger [Yu 2007]

Names used:
- An04g04430 (locus name); Aspergillus niger [Liu 2018]
- AoTanA; Aspergillus oryzae [Koseki 2017]
- AotanB; Aspergillus oryzae [Koseki 2018]
- ATAN1; Blastobotrys adeninivorans [Boeer 2009]
- BpFae12; Bacillus pumilus [Liang 2020]
- depsidase; Libidibia coriaria, Lactiplantibacillus plantarum, Streptomyces sviceus [Li 2006, Wang 2018]
- fungal tannase; Aspergillus niger, Aspergillus fischeri, Trichoderma viride, Fusarium solani, Aspergillus sp., Penicillium sp. [Li 2006]
- GALLO_1609 (locus name); Streptococcus gallolyticus [Jimenez 2014b]
- gallotannin-degrading esterase; Libidibia coriaria [Li 2006]
- K670DRAFT_03878 (locus tag); Clostridium butyricum [Ristinmaa 2022]
- K670DRAFT_04016 (locus tag); Clostridium butyricum [Ristinmaa 2022]
- K670DRAFT_04079 (locus tag); Clostridium butyricum [Ristinmaa 2022]
- LP-tan; Lactiplantibacillus plantarum [Wang 2018]
- plant tannase; Libidibia coriaria [Li 2006]
- TAH; Phaseolus vulgaris, Bos taurus, Aspergillus niger, Rhizopus arrhizus, Aspergillus fischeri, Aspergillus flavus, Aspergillus oryzae, Trichoderma viride, Fusarium solani, Aspergillus japonicus, Cryphonectria parasitica, Hypocreales sp. [Aguilar 2001, Kasieczka-Burnecka 2007]
- TAH I (isoform); Hypocreales sp. [Yao 2014b]
- TAH II (isoform); Hypocreales sp. [Yao 2014b]
- tan A; Staphylococcus lugdunensis [Chaitanyakumar 2016]
- Tan410; uncultured bacterium [Yao 2011, Yao 2014a]
- tan7; Aspergillus niger [Liu 2018]
- TanA; Staphylococcus lugdunensis, Lactiplantibacillus plantarum, Aspergillus oryzae [Noguchi 2010, Jimenez 2014a, Mizuno 2014, Koseki 2017, Abdel-Naby 2016]
- TanB; Aspergillus oryzae [Koseki 2018]
- tanBLP; Streptomyces sp. [Roy 2018]
- TanLpl; Lactiplantibacillus plantarum [Iwamoto 2008, Wang 2018]
- tannase; Aspergillus tamarii, Aspergillus awamori, Aspergillus foetidus, Aspergillus oryzae, Staphylococcus lugdunensis, Lactiplantibacillus plantarum, Hyalopus sp., Aspergillus niger, Bacillus licheniformis, Fusarium subglutinans, Blastobotrys adeninivorans [Enemuor 2009, Chhokar 2010a, Naidu 2008b, Rodrigues 2008, Noguchi 2010, Curiel 2009, Mahapatra 2009, Mata-Gomez 2009, Mohapatra 2009, Hamdy 2008, Boeer 2009]
- tannase I (degrades ester-containing polygallol derivatives); Aspergillus oryzae [Beverini 1990]
- tannase II (hydrolzes polygallol derivatives containing depside groups); Aspergillus oryzae [Beverini 1990]
- tannin acyl hydrolase; Aspergillus oryzae, Phaseolus vulgaris, Bos taurus, Aspergillus niger, Rhizopus arrhizus, Aspergillus fischeri, Aspergillus flavus, Trichoderma viride, Fusarium solani, Aspergillus japonicus, Cryphonectria parasitica, Bacillus licheniformis, Aspergillus aculeatus, Hypocreales sp., Penicillium sp., Fusarium sp., Trichoderma sp., Aspergillus ficuum, Rhizopus sp., Aspergillus tamarii, Aspergillus foetidus, Aspergillus awamori, Blastobotrys adeninivorans, Aspergillus heteromorphus, Lactiplantibacillus plantarum, uncultured bacterium, Lysinibacillus sphaericus, Aspergillus nidulans, Enterobacter sp., Trametes elegans, Streptococcus gallolyticus, Penicillium chrysogenum, Bacillus subtilis, Escherichia coli, Enterobacter cloacae, Bacillus cereus, Klebsiella pneumoniae, Selenomonas ruminantium, Rhodococcus sp., Serratia ficaria, Lactiplantibacillus pentosus, Lactiplantibacillus paraplantarum, Klebsiella pneumoniae subsp. pneumoniae [Iibuchi 1972, Aguilar 2001, Mondal 2000, Banerjee 2001, Bhardwaj 2003, Kar 2003, Kasieczka-Burnecka 2007, Murugan 2007, Lu 2007, Yu 2007, Ramirez 2008, Costa 2008, Naidu 2008a, Lu 2008, Yu 2008, Lu 2009, Mohapatra 2009, Beena 2011, Ramos 2011, Renovato 2011, Boeer 2011, Chhokar 2010b, Abdel-Nabey 2011, Fernandez-Lorente 2011, Yao 2011]
- tannin acyl hydrolase; further papers [Raghuwanshi 2011, Beena 2010, Goncalves 2011, Sharma 2011, Ordonez 2011, Zakipour-Molkabadi 2013, Jimenez 2014a, Jimenez 2014b, Gayen 2013, Aguilar-Zarate 2014, Jana 2014, Goncalves 2013, Ueda 2014, Mizuno 2014, Baik 2014, Yao 2014a, Ren 2013, Kumar 2016, Abdel-Naby 2016, Fuentes-Garibay 2015, Liu 2018]
- tannin acyl hydrolase (belongs to the class of serine hydrolases); Talaromyces variabilis [Sharma 2008]
- tannin acyl hydrolase (tannase); Lactiplantibacillus plantarum [Vaquero 2004]
- tannin acyl-hydrolase; Corynebacterium sp., Klebsiella pneumoniae, Paenibacillus polymyxa [Deschamps 1983]
- tannin acylhydrolase; Paecilomyces variotii, Lactiplantibacillus plantarum, Aspergillus nidulans, Aspergillus niger, Bacillus cereus, Bacillus licheniformis, Aspergillus phoenicis, Enterobacter sp., Aspergillus awamori, Aspergillus ochraceus, Aspergillus versicolor, Aspergillus aculeatus, Blastobotrys adeninivorans, Aspergillus tamarii, Talaromyces variabilis, Hypocreales sp., Trametes elegans, Hyalopus sp. [Battestin 2008, Iwamoto 2008, Yao 2014b, Matoba 2013]
- tannin-acyl-hydrolase; Bacillus licheniformis [Mohapatra 2007]
- TanSg1; Streptococcus gallolyticus [Jimenez 2014b]
- yeast tannase; Candida sp. (in: Saccharomycetales) [Aoki 1976a, Aoki 1976b]

KM (mM):
- 0.00061 Tannic acid pH 5.5, 60°C; Paecilomyces variotii [Battestin 2007a]

Organism:
- a strain isolated in Sao Paulo, Brazil; Paecilomyces variotii [Battestin 2007a]

Specific activity (µmol/min/mg):
- 5.6 purified native enzyme; Paecilomyces variotii [Battestin 2007a]

Temperature Range [°C]:
- 20 80 purified enzyme, 20% of maximal activity at 20°C and at 80°C, 50% of maximal activity at 40°C and at 65°C, maximal activity at 50°C; Paecilomyces variotii [Battestin 2007a]

Temperature Stability [°C]:
- 20 50 purified enzyme, fully stable; Paecilomyces variotii [Battestin 2007a]
- 65 purified enzyme, 50% of maximal activity; Paecilomyces variotii [Battestin 2007a]
- 70 80 purified enzyme, 20% of maximal activity; Paecilomyces variotii [Battestin 2007a]
- 70 stable up to; Perenniporia fraxinea [Kim 2019]
- 90 purified enzyme, inactivation; Paecilomyces variotii [Battestin 2007a]

pH Optimum:
- 4.5 6.5 purified enzyme, 70% of maximal activity at pH 4.5, maximal activity at pH 5.5, and 80% of maximal activity at pH 6.5; Paecilomyces variotii [Battestin 2007a]
- 5.5; Perenniporia fraxinea [Kim 2019]

References:
[Deschamps 1983] Deschamps, A.M.; Otuk, G.; Lebeault, J.M. Production of tannase and degradation of chestnut tannin by bacteria (1983), J. Ferment. Technol., 61, 55-59.
[Aoki 1976a] Aoki, K.; Shinke, R.; Nishira, H. Chemical composition and molecular weight of yeast tannase (1976), Agric. Biol. Chem., 40, 297-302.
[Aoki 1976b] Aoki, K.; Shinke, R.; Nishira, H. Purification and some properties of yeast tannase (1976), Agric. Biol. Chem., 40, 79-85.
[Iibuchi 1972] Iibuchi, S.; Minoda, Y.; Yamada, K. Hydrolizing pathway, substrate specificity and inhibition of tannin acyl hydrolase of Asp. oryzae No. 7 (1972), Agric. Biol. Chem., 36, 1553-1562.
[Lekha 1994] Lekha, P.K.; Lonsane, B.K. Comparative titres, location and properties of tannin acyl hydrolase produced by Aspergillus niger PKL 104 in solid-state, liquid surface and submerged fermentations (1994), Proc. Biochem., 29, 497-503.
[Beverini 1990] Beverini, M.; Metche, M. Identification, purification and physicochemical properties of tannase of Aspergillus orizae (1990), Sci. Aliments, 10, 807-816.
[Aguilar 2001] Aguilar, C.N.; Gutierrez-Sanchez, G. Review: sources, properties, applications and potential uses of tannin acyl hydrolase (2001), Food Sci. Technol. Int., 7, 373-382.
[Mondal 2000] Mondal, K.C.; Pati, B.R. Studies on the extracellular tannase from newly isolated Bacillus licheniformis KBR 6 (2000), J. Basic Microbiol., 40, 223-232.
[Banerjee 2001] Banerjee, D.; Mondal, K.C.; Pati, B.R. Production and characterization of extracellular and intracellular tannase from newly isolated Aspergillus aculeatus DBF 9 (2001), J. Basic Microbiol., 41, 313-318.
[Bhardwaj 2003] Bhardwaj, R.; Singh, B.; Bhat, T.K. Purification and characterization of tannin acyl hydrolase from Aspergillus niger MTCC 2425 (2003), J. Basic Microbiol., 43, 449-461.
[Kar 2003] Kar, B.; Banerjee, R.; Bhattacharyya, B.C. Effect of additives on the behavioural properties of tannin acyl hydrolase (2003), Proc. Biochem., 38, 1285-1293.
[Vaquero 2004] Vaquero, I.; Marcobal, A.; Munoz, R. Tannase activity by lactic acid bacteria isolated from grape must and wine (2004), Int. J. Food Microbiol., 96, 199-204.
[Yu 2004] Yu, X.; Li, Y.; Wu, D. Enzymatic synthesis of gallic acid esters using microencapsulated tannase: effect of organic solvents and enzyme specificity (2004), J. Mol. Catal. B, 30, 69-73.
[Kasieczka-Burnecka 2007] Kasieczka-Burnecka, M.; Kuc, K.; Kalinowska, H.; Knap, M.; Turkiewicz, M. Purification and characterization of two cold-adapted extracellular tannin acyl hydrolases from an Antarctic strain Verticillium sp. P9 (2007), Appl. Microbiol. Biotechnol., 77, 77-89.
[Murugan 2007] Murugan, K.; Saravanababu, S.; Arunachalam, M. Screening of tannin acyl hydrolase (E.C.3.1.1.20) producing tannery effluent fungal isolates using simple agar plate and SmF process (2007), Biores. Technol., 98, 946-949.
[Sharma 2007] Sharma, S.; Agarwal, L.; Saxena, R.K. Purification, immobilization and characterization of tannase from Penicillium variable (2007), Biores. Technol., 99, 2544-2551.
[Battestin 2007a] Battestin, V.; Macedo, G.A. Effects of temperature, pH and additives on the activity of tannase produced by Paecilomyces variotii (2007), Electron. J. Biotechnol., 10, 191-199.
[Mohapatra 2007] Mohapatra, P.K.; Mondal, K.C.; Pati, B.R. Production of tannase by the immobilized cells of Bacillus licheniformis KBR6 in Ca-alginate beads (2007), J. Appl. Microbiol., 102, 1462-1467.
[Li 2006] Li, M.; Kai, Y.; Qiang, H.; Dongying, J. Biodegradation of gallotannins and ellagitannins (2006), J. Basic Microbiol., 46, 68-84.
[Lu 2007] Lu, M.; Chen, C. Enzymatic tannase treatment of green tea increases in vitro inhibitory activity against N-nitrosation of dimethylamine (2007), Process Biochem., 42, 1285-1290.
[Yu 2007] Yu, X.; Li, Y.; Zhou, S.; Zheng, Y. Synthesis of propyl gallate by mycelium-bound tannase from Aspergillus niger in organic solvent (2007), World J. Microbiol. Biotechnol., 23, 1091-1098.
[Ramirez 2008] Ramirez, L.; Arrizon, J.; Sandoval, G.; Cardador, A.; Bello-Mendoza, R.; Lappe, P.; Mateos-Diaz, J.C. A new microplate screening method for the simultaneous activity quantification of feruloyl esterases, tannases, and chlorogenate esterases (2008), Appl. Biochem. Biotechnol., 151, 711-723.
[Sharma 2008] Sharma, S.; Agarwal, L.; Saxena, R.K. Purification, immobilization and characterization of tannase from Penicillium variable (2008), Bioresour. Technol., 99, 2544-2551.
[Costa 2008] Costa, A.M.; Ribeiro, W.X.; Kato, E.; Monteiro, A.R.; Peralta, R.M. Production of tannase by Aspergillus tamarii in submerged cultures (2008), Braz. Arch. Biol. Technol., 51, 399-404.
[Naidu 2008a] Naidu, R.B.; Saisubramanian, N.; Selvakumar, D.; Janardhanan, S.; Puvanakrishnan, R. Partial purification of tannase from Aspergillus foetidus by aqueous two phase extraction and its characterization (2008), Curr. Trends Biotechnol. Pharm., 2, 201-207.
[Battestin 2008] Battestin, V.; Macedo, G.A.; De Freitas, V.A. Hydrolysis of epigallocatechin gallate using a tannase from Paecilomyces variotii (2008), Food Chem., 108, 228-233.
[Lu 2008] Lu, M.; Chen, C. Enzymatic modification by tannase increases the antioxidant activity of green tea (2008), Food Res. Int., 41, 130-137.
[Yu 2008] Yu, X.; Li, Y. Expression of Aspergillus oryzae tannase in Pichia pastoris and its application in the synthesis of propyl gallate in organic solvent (2008), Food Technol. Biotechnol., 46, 80-85.
[Lu 2009] Lu, M.; Chu, S.; Yan, L.; Chen, C. Effect of tannase treatment on protein-tannin aggregation and sensory attributes of green tea infusion (2009), LWT-Food Sci. Technol., 42, 338-342.
[Iwamoto 2008] Iwamoto, K.; Tsuruta, H.; Nishitaini, Y.; Osawa, R. Identification and cloning of a gene encoding tannase (tannin acylhydrolase) from Lactobacillus plantarum ATCC 14917(T) (2008), Syst. Appl. Microbiol., 31, 269-277.
[Enemuor 2009] Enemuor, S.; Odibo, F. Culture conditions for the production of a tannase of Aspergillus tamarii IMI388810 (B) (2009), Afr. J. Biotechnol., 8, 2554-2557.
[Chhokar 2010a] Chhokar, V.; Sangwan, M.; Beniwal, V.; Nehra, K.; Nehra, K.S. Effect of additives on the activity of tannase from Aspergillus awamori MTCC9299 (2010), Appl. Biochem. Biotechnol., 160, 2256-2264.
[Naidu 2008b] Naidu, R.; Geraldine, J.; Mala, S.; Glittus, P.; Puvanakrishnan, R. Strain improvement strategies for enhanced tannase production from Aspergillus foetidus MTCC 6322 (2008), Biomedicine, 28, 175-180.
[Rodrigues 2008] Rodrigues, T.; Pinto, G.; Goncalves, L. Effects of inoculum concentration, temperature, and carbon sources on tannase production during solid state fermentation of cashew apple bagasse (2008), Biotechnol. Bioprocess Eng., 13, 571-576.
[Noguchi 2010] Noguchi, N.; Goto, K.; Ro, T.; Narui, K.; Ko, M.; Nasu, Y.; Utsumi, K.; Takazawa, K.; Moriyasu, F.; Sasatsu, M. Using the tannase gene to rapidly and simply identify Staphylococcus lugdunensis (2010), Diagn. Microbiol. Infect. Dis., 66, 120-123.
[Curiel 2009] Curiel, J.A.; Rodriguez, H.; Acebron, I.; Mancheno, J.M.; De Las Rivas, B.; Munoz, R. Production and physicochemical properties of recombinant Lactobacillus plantarum tannase (2009), J. Agric. Food Chem., 57, 6224-6230.
[Mahapatra 2009] Mahapatra, S.; Banerjee, D. Extracellular tannase production by endophyitc Hyalopus sp (2009), J. Gen. Appl. Microbiol., 55, 255-259.
[Mata-Gomez 2009] Mata-Gomez, M.; Rodriguez, L.V.; Ramos, E.L.; Renovato, J.; Cruz-Hernandez, M.A.; Rodriguez, R.; Contreras, J.; Aguilar, C.N. A novel tannase from the xerophilic fungus Aspergillus niger GH1 (2009), J. Microbiol. Biotechnol., 19, 987-996.
[Mohapatra 2009] Mohapatra, P.K.; Pati, B.R.; Mondal, K.C. Effect of amino acids on tannase biosynthesis by Bacillus licheniformis KBR6 (2009), J. Microbiol. Immunol. Infect., 42, 172-175.
[Hamdy 2008] Hamdy, H. Purification and characterisation of a newly isolated stable long-life Tannase produced by F. subglutinans (Wollenweber and Reinking) Nelson et al (2008), J. Pharm. Innov., 3, 142-151.
[Boeer 2009] Boeer, E.; Bode, R.; Mock, H.P.; Piontek, M.; Kunze, G. Atan1p-an extracellular tannase from the dimorphic yeast Arxula adeninivorans: molecular cloning of the ATAN1 gene and characterization of the recombinant enzyme (2009), Yeast, 26, 323-337.
[Beena 2011] Beena, P.S.; Basheer, S.M.; Bhat, S.G.; Bahkali, A.H.; Chandrasekaran, M. Propyl gallate synthesis using acidophilic tannase and simultaneous production of tannase and gallic acid by marine Aspergillus awamori BTMFW032 (2011), Appl. Biochem. Biotechnol., 164, 612-628.
[Ramos 2011] Ramos, E.L.; Mata-Gomez, M.A.; Rodriguez-Duran, L.V.; Belmares, R.E.; Rodriguez-Herrera, R.; Aguilar, C.N. Catalytic and thermodynamic properties of a tannase produced by Aspergillus niger GH1 grown on polyurethane foam (2011), Appl. Biochem. Biotechnol., 165, 1141-1151.
[Renovato 2011] Renovato, J.; Gutierrez-Sanchez, G.; Rodriguez-Duran, L.V.; Bergman, C.; Rodriguez, R.; Aguilar, C.N. Differential properties of Aspergillus niger tannase produced under solid-state and submerged fermentations (2011), Appl. Biochem. Biotechnol., 165, 382-395.
[Boeer 2011] Boeer, E.; Breuer, F.S.; Weniger, M.; Denter, S.; Piontek, M.; Kunze, G. Large-scale production of tannase using the yeast Arxula adeninivorans (2011), Appl. Microbiol. Biotechnol., 92, 105-114.
[Chhokar 2010b] Chhokar, V.; Seem, S.; Beniwal, V.; Salar, R.; Nehra, K.; Kumar, A.; Rana, J. Purification and characterization of extracellular tannin acyl hydrolase from Aspergillus heteromorphus MTCC 8818 (2010), Biotechnol. Bioprocess Eng., 15, 793-799.
[Abdel-Nabey 2011] Abdel-Nabey, M.; Sherief, A.; EL-Tanash, A. Tannin biodegradation and some factors affecting tannase production by two Aspergillus sp. (2011), Biotechnology, 10, 149-158.
[Fernandez-Lorente 2011] Fernandez-Lorente, G.; Bolivar, J.; Rocha-Martin, J.; Curiel, J.; Munoz, R.; De Las Rivas, B.; Carrascosa, A.; Guisan, J. Synthesis of propyl gallate by transesterification of tannic acid in aqueous media catalysed by immobilised derivatives of tannase from Lactobacillus plantarum (2011), Food Chem., 128, 214-217.
[Yao 2011] Yao, J.; Fan, X.J.; Lu, Y.; Liu, Y.H. Isolation and characterization of a novel tannase from a metagenomic library (2011), J. Agric. Food Chem., 59, 3812-3818.
[Raghuwanshi 2011] Raghuwanshi, S.; Dutt, K.; Gupta, P.; Misra, S.; Saxena, R.K. Bacillus sphaericus: the highest bacterial tannase producer with potential for gallic acid synthesis (2011), J. Biosci. Bioeng., 111, 635-640.
[Beena 2010] Beena, P.S.; Soorej, M.B.; Elyas, K.K.; Sarita, G.B.; Chandrasekaran, M. Acidophilic tannase from marine Aspergillus awamori BTMFW032 (2010), J. Microbiol. Biotechnol., 20, 1403-1414.
[Goncalves 2011] Goncalves, H.; Riul, A.; Terenzi, H.; Jorge, J.; Guimaraes, L. Extracellular tannase from Emericella nidulans showing hypertolerance to temperature and organic solvents (2011), J. Mol. Catal. B, 71, 29-35.
[Sharma 2011] Sharma, K.; John, P. Purification and characterization of tannase and tannase gene from Enterobacter sp. (2011), Process Biochem., 46, 240-244.
[Ordonez 2011] Ordonez, R.; Colombo, I.; Alberto, M.; Isla, M. Production of tannase from wood-degrading fungus using as substrate plant residues: purification and characterization (2011), World J. Microbiol. Biotechnol., 27, 2325-2333.
[Zakipour-Molkabadi 2013] Zakipour-Molkabadi, E.; Hamidi-Esfahani, Z.; Sahari, M.A.; Azizi, M.H. Improvement of strain Penicillium sp. EZ-ZH190 for tannase production by induced mutation (2013), Appl. Biochem. Biotechnol., 171, 1376-1389.
[Jimenez 2014a] Jimenez, N.; Esteban-Torres, M.; Mancheno, J.M.; de Las Rivas, B.; Munoz, R. Tannin degradation by a novel tannase enzyme present in some Lactobacillus plantarum strains (2014), Appl. Environ. Microbiol., 80, 2991-2997.
[Jimenez 2014b] Jimenez, N.; Barcenilla, J.M.; de Felipe, F.L.; de Las Rivas, B.; Munoz, R. Characterization of a bacterial tannase from Streptococcus gallolyticus UCN34 suitable for tannin biodegradation (2014), Appl. Microbiol. Biotechnol., 98, 6329-6337.
[Gayen 2013] Gayen, S.; Ghosh, U. Purification and characterization of tannin acyl hydrolase produced by mixed solid state fermentation of wheat bran and marigold flower by Penicillium notatum NCIM 923 (2013), BioMed Res. Int., 2013, 596380.
[Aguilar-Zarate 2014] Aguilar-Zarate, P.; Cruz-Hernandez, M.A.; Montanez, J.C.; Belmares-Cerda, R.E.; Aguilar, C.N. Enhancement of tannase production by Lactobacillus plantarum CIR1: validation in gas-lift bioreactor (2014), Bioprocess Biosyst. Eng., 37, 2305-2316.
[Jana 2014] Jana, A.; Halder, S.K.; Banerjee, A.; Paul, T.; Pati, B.R.; Mondal, K.C.; Das Mohapatra, P.K. Biosynthesis, structural architecture and biotechnological potential of bacterial tannase: a molecular advancement (2014), Biores. Technol., 157, 327-340.
[Goncalves 2013] Goncalves, H.B.; Jorge, J.A.; Pessela, B.C.; Lorente, G.F.; Guisan, J.M.; Guimaraes, L.H. Characterization of a tannase from Emericella nidulans immobilized on ionic and covalent supports for propyl gallate synthesis (2013), Biotechnol. Lett., 35, 591-598.
[Ueda 2014] Ueda, S.; Nomoto, R.; Yoshida, K.; Osawa, R. Comparison of three tannases cloned from closely related Lactobacillus species: L. plantarum, L. paraplantarum, and L. pentosus (2014), BMC Microbiol., 14, 87.
[Mizuno 2014] Mizuno, T.; Shiono, Y.; Koseki, T. Biochemical characterization of Aspergillus oryzae native tannase and the recombinant enzyme expressed in Pichia pastoris (2014), J. Biosci. Bioeng., 118, 392-395.
[Baik 2014] Baik, J.H.; Suh, H.J.; Cho, S.Y.; Park, Y.; Choi, H.S. Differential activities of fungi-derived tannases on biotransformation and substrate inhibition in green tea extract (2014), J. Biosci. Bioeng., 118, 546-553.
[Yao 2014a] Yao, J.; Chen, Q.; Zhong, G.; Cao, W.; Yu, A.; Liu, Y. Immobilization and characterization of tannase from a metagenomic library and its use for removal of tannins from green tea infusion (2014), J. Microbiol. Biotechnol., 24, 80-86.
[Ren 2013] Ren, B.; Wu, M.; Wang, Q.; Peng, X.; Wen, H.; McKinstry, W.J.; Chen, Q. Crystal structure of tannase from Lactobacillus plantarum (2013), J. Mol. Biol., 425, 2737-2751.
[Yao 2014b] Yao, J.; Guo, G.; Ren, G.; Liu, Y. Production, characterization and applications of tannase (2014), J. Mol. Catal. B, 101, 137-147.
[Matoba 2013] Matoba, Y.; Tanaka, N.; Noda, M.; Higashikawa, F.; Kumagai, T.; Sugiyama, M. Crystallographic and mutational analyses of tannase from Lactobacillus plantarum (2013), Proteins, 81, 2052-2058.
[Roy 2018] Roy, S.; Parvin, R.; Ghosh, S.; Bhattacharya, S.; Maity, S.; Banerjee, D. Occurrence of a novel tannase (tanBLP) in endophytic Streptomyces sp. AL1L from the leaf of Ailanthus excelsa Roxb (2018), 3 Biotech, 8, 33 .
[Kumar 2016] Kumar, M.; Singh, A.; Beniwal, V.; Salar, R.K. Improved production of tannase by Klebsiella pneumoniae using Indian gooseberry leaves under submerged fermentation using Taguchi approach (2016), AMB Express, 6, 46 .
[Chaitanyakumar 2016] Chaitanyakumar, A.; Anbalagan, M. Expression, purification and immobilization of tannase from Staphylococcus lugdunensis MTCC 3614 (2016), AMB Express, 6, 89 .
[Wang 2018] Wang, D.; Liu, Y.; Lv, D.; Hu, X.; Zhong, Q.; Zhao, Y.; Wu, M. Substrates specificity of tannase from Streptomyces sviceus and Lactobacillus plantarum (2018), AMB Express, 8, 147 .
[Koseki 2017] Koseki, T.; Otsuka, M.; Mizuno, T.; Shiono, Y. Mutational analysis of Kex2 recognition sites and a disulfide bond in tannase from Aspergillus oryzae (2017), Biochem. Biophys. Res. Commun., 482, 1165-1169 .
[Abdel-Naby 2016] Abdel-Naby, M.A.; El-Tanash, A.B.; Sherief, A.D. Structural characterization, catalytic, kinetic and thermodynamic properties of Aspergillus oryzae tannase (2016), Int. J. Biol. Macromol., 92, 803-811 .
[Koseki 2018] Koseki, T.; Ichikawa, K.; Sasaki, K.; Shiono, Y. Characterization of a novel Aspergillus oryzae tannase expressed in Pichia pastoris (2018), J. Biosci. Bioeng., 126, 553-558 .
[Fuentes-Garibay 2015] Fuentes-Garibay, J.A.; Aguilar, C.N.; Rodriguez-Herrera, R.; Guerrero-Olazaran, M.; Viader-Salvado, J.M. Tannase sequence from a xerophilic Aspergillus niger strain and production of the enzyme in Pichia pastoris (2015), Mol. Biotechnol., 57, 439-447 .
[Liu 2018] Liu, F.; Wang, B.; Ye, Y.; Pan, L. High level expression and characterization of tannase tan7 using Aspergillus niger SH-2 with low-background endogenous secretory proteins as the host (2018), Protein Expr. Purif., 144, 71-75 .
[Kim 2019] Kim, M.; Kim, D.; Gebru, Y.; Kim, G.; Kim, D.; Kim, J.; Han, H.; Kim, M. Partial purification and characterization of a thermostable mushroom tannase induced during solid state fermentation of Toxicodendron vernicifluum stem bark by Fomitella fraxinea (2019), Biocatal. Agricult. Biotechnol., 20, 101177.
[Liang 2020] Liang, W.; Xiong, T.; Wang, X.; Deng, H.; Bai, Y.; Fan, T.P.; Zheng, X.; Cai, Y. A novel feruloyl esterase with high rosmarinic acid hydrolysis activity from Bacillus pumilus W3 (2020), Int. J. Biol. Macromol., 161, 525-530.
[Ristinmaa 2022] Ristinmaa, A.S.; Coleman, T.; Cesar, L.; Langborg Weinmann, A.; Mazurkewich, S.; Braenden, G.; Hasani, M.; Larsbrink, J. Structural diversity and substrate preferences of three tannase enzymes encoded by the anaerobic bacterium Clostridium butyricum (2022), J. Biol. Chem., 298, 101758.